Organism: Homo sapiens
Source: CancerGeneCensus, chr band

Members (3):
PMS2, RAC1, TNRC18

Category: 7p22.1